MNXR104083: Ribulose 5-phosphate 3-epimerase

Reaction: D-ribulose 5-phosphate = D-xylulose 5-phosphate
Mass and charge balanced.
Compounds:
- D-ribulose 5-phosphate (MNXM145; chebi:58121), C5H9O8P, charge -2, SMILES O=C(CO)[C@H](O)[C@H](O)COP(=O)([O-])[O-]
- D-xylulose 5-phosphate (MNXM186; chebi:57737), C5H9O8P, charge -2, SMILES O=C(CO)[C@@H](O)[C@H](O)COP(=O)([O-])[O-]
EC numbers: 5.1.3.1 (ribulose-phosphate 3-epimerase)

The same reaction in each source database:
- BiGG RPE (Ribulose 5-phosphate 3-epimerase): D-Xylulose 5-phosphate = D-Ribulose 5-phosphate
- BiGG RPEc (Ribulose 5-Phosphate 3-Epimerase): 2 D-Xylulose 5-phosphate = 2 D-Ribulose 5-phosphate
- BiGG RPEg (Ribulose5-phosphate3-epimerase,glycosomal): D-Xylulose 5-phosphate = D-Ribulose 5-phosphate
- BiGG RPEh (D-Ribulose-5-Phosphate 3-Epimerase): D-Xylulose 5-phosphate = D-Ribulose 5-phosphate
- KEGG R01529 (D-ribulose-5-phosphate 3-epimerase): D-Ribulose 5-phosphate <=> D-Xylulose 5-phosphate
- MetaCyc RIBULP3EPIM-RXN: D-ribulose 5-phosphate <=> D-xylulose 5-phosphate
- Rhea 13677: D-ribulose 5-phosphate = D-xylulose 5-phosphate
- SABIO-RK 62: D-Ribulose 5-phosphate = D-Xylulose 5-phosphate
- ModelSEED rxn01116 (D-Ribulose-5-phosphate 3-epimerase; D-ribulose 5-phosphate epimerase; D-ribulose phosphate-3-epimerase; D-ribulose-5-P 3-epimerase; D-ribulose-5-phosphate 3-epimerase; D-ribulose-5-phosphate epimerase; D-xylulose-5-phosphate 3-epimerase; Erythrose-4-phosphate epimerase; Pentose-5-phosphate 3-epimerase; R01529; RIBULOSE-5-PHOSPHATE-3-EPIMERASE; Xylulose phosphate 3-epimerase; erythrose-4-phosphate isomerase; pentose phosphate epimerase; pentose-5-phosphate 3-epimerase; phosphoketopentose 3-epimerase; phosphoketopentose epimerase; phosphoribulose epimerase; ribulose 5-phosphate 3-epimerase; ribulose phosphate 3-epimerase; ribulose-phosphate 3-epimerase; ribulose5-phosphate3-epimerase; xylulose phosphate 3-epimerase): D-Ribulose5-phosphate = D-Xylulose5-phosphate
- ModelSEED rxn28146 (Erythrose-4-phosphate epimerase; D-Ribulose-5-phosphate 3-epimerase; D-ribulose 5-phosphate epimerase; D-ribulose phosphate-3-epimerase; D-ribulose-5-P 3-epimerase; D-ribulose-5-phosphate 3-epimerase; D-ribulose-5-phosphate epimerase; D-xylulose-5-phosphate 3-epimerase; Pentose-5-phosphate 3-epimerase; RIBULOSE-5-PHOSPHATE-3-EPIMERASE; RIBULP3EPIM-RXN.d; Xylulose phosphate 3-epimerase; erythrose-4-phosphate isomerase; pentose phosphate epimerase; pentose-5-phosphate 3-epimerase; phosphoketopentose 3-epimerase; phosphoketopentose epimerase; phosphoribulose epimerase; ribulose 5-phosphate 3-epimerase; ribulose phosphate 3-epimerase; ribulose-phosphate 3-epimerase; ribulose5-phosphate3-epimerase; xylulose phosphate 3-epimerase): D-Ribulose5-phosphate = D-Xylulose5-phosphate
- VMH RPE: D-ribulose 5-phosphate(2-) => D-xylulose 5-phosphate(2-)
- VMH RPEc: 2 D-ribulose 5-phosphate(2-) => 2 D-xylulose 5-phosphate(2-)
